Caption: Working model of the role of CD47:SIRPs signaling in health and during type 1 diabetes pathogenesis: (A) CD47 and signal regulatory protein (SIRP) are expressed by immune cells during a healthy state. CD47 controls calcium (Ca2+) signaling in β-cells, through an unknown pathway, that promotes both cell adhesion and insulin production as well (, , , ). Also, CD47 is hypothesized to control protective autophagy via BCL2 interacting protein 3 (BNIP3) and Beclin-1 binding (, ). CD47 and SIRPα signaling can occur either in trans or in cis with each other or with other ligands, such as SIRPγ. We hypothesize that a reduction of SIRP expression and/or activity occurs on immune cells in type 1 diabetes (T1D), thus inhibiting peripheral immune tolerance. (B) Decreased CD47 and SIRPα activity in β-cells could potentially inhibit insulin secretion and cell survival while increasing immune cell-mediated destruction. Red text box: inhibition; green text box: activation; dashed arrows: inhibition.
Paper: The Immunoregulatory Role of the Signal Regulatory Protein Family and CD47 Signaling Pathway in Type 1 Diabetes. Robert C. Sharp, et al. Front Immunol. 2021;12:739048. PMC8481641, F3
Pathway figure: Immunoregulatory Role of the Signal Regulatory Protein Family and CD47 Signaling Pathway in Type 1 Diabetes
